MNXR154087: Isomerization of pravastatin to 6-epi-pravastatin in hepatocytes

Reaction: 6-epipravastatin = pravastatin sodium
Not balanced or not checked.

The same reaction in each source database:
- BiGG 6EPVShc (Isomerization of pravastatin to 6-epi-pravastatin in hepatocytes): 6-epipravastatin = Pravastatin
